Protein complexes predicted from mass spectrometry experiments, hu.MAP 3.0, confidence level 1 of 6 (1 is the highest)
Organism: Homo sapiens
Each line gives the genes, then the name.

GSTT2, LBH, THEM4 -> Complex 04840.1
SDHAF1, KLHL22, SCARF2 -> Complex 04841.1
AP1S1, AP1B1, AP1M1 -> Complex 04842.1
TAF1C, TAF1A, TAF1B, EPB41L4B, TAF1D -> Complex 04843.1
DAZAP2, GDE1, LHFPL6 -> Complex 04844.1
RNMT, SPOP, NUP50 -> Complex 04845.1
FKBP2, TTC13 -> Complex 04846.1
SETDB1, ATF7IP -> Complex 04847.1
PDE7A, UBXN11 -> Complex 04848.1
EEIG2, PRDM5, ZBTB4 -> Complex 04849.1
CPNE6, GARIN5A, CPNE4 -> Complex 04850.1
HOXC4, RABGAP1 -> Complex 04851.1
SCN1B, RNF126 -> Complex 04852.1
PSIP1, NMT1, MARCKSL1, MEAK7 -> Complex 04853.1
PPIAL4C, SERPINB9, DDIAS -> Complex 04854.1
HOXC8, MAPK8IP1 -> Complex 04855.1
VSTM1, TMBIM1 -> Complex 04856.1
ACOX3, G6PD, FAM133A -> Complex 04857.1
MAPK3, MAPK1, PTPRR -> Complex 04858.1
EML2, TUBB, CAD, DNAJA1, RPS27, CAPS, TUBB6, TUBA4B -> Complex 04859.1
USF1, ADAMTS12, USF2, SNRK -> Complex 04860.1
MADCAM1, TMEM97 -> Complex 04861.1
HMOX1, POR -> Complex 04862.1
TNRC6A, AGO3, AGO4, AGO2, AGO1, TNRC6B -> Complex 04863.1
ZNF75A, C1QTNF6, C1QTNF1 -> Complex 04864.1
RIOK3, RBM17 -> Complex 04865.1
ZNF253, ZNF888, ZNF12, ZNF528, ZNF324B -> Complex 04866.1
CEP128, INKA2 -> Complex 04867.1
SYNM, CT55 -> Complex 04868.1
NSF, STX12, OPTN -> Complex 04869.1
LGALS9, CD63, CD58, ATP2B4, LGALS9B, ATG9A, SLC17A5, SLC12A6, SLC12A4 -> Complex 04870.1
NICOL1, LRRC55, C1orf159 -> Complex 04871.1
DDX39A, ZC3H11A, EIF4A3, DDX39B, RSPO1, NCBP3, THOC7, ALKBH5, ALYREF, THOC6, THOC2, THOC3, FYTTD1, POLDIP3, CCDC9, CHTOP -> Complex 04872.1
THY1, PIGK, PIGS -> Complex 04873.1
DSC1, FLG2, HRNR -> Complex 04874.1
KANSL1, DUS2 -> Complex 04875.1
EIF2B3, BZW2 -> Complex 04876.1
HSPA4L, HSPA8, POU2F1, HSPA6, ILRUN, ARMC1, HSPBP1 -> Complex 04877.1
DDX4, DDX28 -> Complex 04878.1
SETD3, TEX13A -> Complex 04879.1
